Pathway figure: cGAS-STING pathway senses cytosolic dsDNA
Paper: “Toll-free” pathways for production of type I interferons. Ling Wang, et al. AIMS Allergy Immunol. 2017;1(3):143-163. PMC5710802, Figure 1
Possible Homo sapiens genes, matched automatically to the figure's text: CGAS, IRF3, PQBP1, IL10, IL6

Caption: cGAS-STING pathway senses cytosolic dsDNA. Cytosolic dsDNA derived from invading DNA viruses or retroviruses, or from self-genome under stress conditions (such as damaged mitochondrial DNA) binds to cGAS, leading the synthesis of cGAMP from ATP and GTP. cGAMP binds to STING dimers, resulting in STING phosphorylation and activation, further triggering downstream pathways for production of IFN-I and proinflammatory cytokines.
